MNXR151001: (9Z,12Z,15Z,18Z)-tetracosatetraenoyl-CoA,ferrocytochrome-b5:oxygen oxidoreductase (6,7 cis-dehydrogenating)

Reaction: (6Z,9Z,12Z,15Z,18Z)-tetracosapentaenoyl-CoA (MNXM1103884) + 2 Ferricytochrome b5 (MNXM726598) + 2 H2O (WATER) = (9Z,12Z,15Z,18Z)-tetracosatetraenoyl-CoA (MNXM1104014) + 2 Ferrocytochrome b5 (MNXM726616) + O2 (MNXM735438)
Not balanced or not checked.
Compounds:
- (6Z,9Z,12Z,15Z,18Z)-tetracosapentaenoyl-CoA (MNXM1103884; chebi:74084), C45H68N7O17P3S, charge -4, SMILES CCCCC/C=C\C/C=C\C/C=C\C/C=C\C/C=C\CCCCC(=O)SCCNC(=O)CCNC(=O)[C@H](O)C(C)(C)COP(=O)([O-])OP(=O)([O-])OC[C@H]1O[C@@H](N2C=NC3=C2N=CN=C3N)[C@H](O)[C@@H]1OP(=O)([O-])[O-]
- Ferricytochrome b5 (MNXM726598; keggC:C00996)
- H2O (WATER; mnx:WATER), H2O, charge 0, SMILES [H]O[H]
- (9Z,12Z,15Z,18Z)-tetracosatetraenoyl-CoA (MNXM1104014; chebi:74087), C45H70N7O17P3S, charge -4, SMILES CCCCC/C=C\C/C=C\C/C=C\C/C=C\CCCCCCCC(=O)SCCNC(=O)CCNC(=O)[C@H](O)C(C)(C)COP(=O)([O-])OP(=O)([O-])OC[C@H]1O[C@@H](N2C=NC3=C2N=CN=C3N)[C@H](O)[C@@H]1OP(=O)([O-])[O-]
- Ferrocytochrome b5 (MNXM726616; keggC:C00999)
- O2 (MNXM735438; chebi:15379), O2, charge 0, SMILES O=O
EC numbers: 1.14.19.3 (acyl-CoA 6-desaturase)

The same reaction in each source database:
- KEGG R11111 ((9Z,12Z,15Z,18Z)-tetracosatetraenoyl-CoA,ferrocytochrome-b5:oxygen oxidoreductase (6,7 cis-dehydrogenating)): (9Z,12Z,15Z,18Z)-Tetracosatetraenoyl-CoA + 2 Ferrocytochrome b5 + Oxygen + 2 H+ <=> (6Z,9Z,12Z,15Z,18Z)-Tetracosapentaenoyl-CoA + 2 Ferricytochrome b5 + 2 H2O
